# Eftrenonacog alfa (INN)
KEGG drug D10522
Also called: Eftrenonacog alfa (genetical recombination) (JAN); Alprolix (TN)

Properties
  Formula: C4330H6648N1164O1331S41
  Exact mass: 97559.6852
  Mol weight: 97620.86
  Type: Peptide
  Sequence: (A chain) YNSGKLEEFV QGNLERECME EKCSFEEARE VFENTERTTE FWKQYVDGDQ CESNPCLNGG SCKDDINSYE CWCPFGFEGK NCELDVTCNI KNGRCEQFCK NSADNKVVCS CTEGYRLAEN QKSCEPAVPF PCGRVSVSQT SKLTRAETVF PDVDYVNSTE AETILDNITQ STQSFNDFTR VVGGEDAKPG QFPWQVVLNG KVDAFCGGSI VNEKWIVTAA HCVETGVKIT VVAGEHNIEE TEHTEQKRNV IRIIPHHNYN AAINKYNHDI ALLELDEPLV LNSYVTPICI ADKEYTNIFL KFGSGYVSGW GRVFHKGRSA LVLQYLRVPL VDRATCLRST KFTIYNNMFC AGFHEGGRDS CQGDSGGPHV TEVEGTSFLT GIISWGEECA MKGKYGIYTK VSRYVNWIKE KTKLTDKTHT CPPCPAPELL GGPSVFLFPP KPKDTLMISR TPEVTCVVVD VSHEDPEVKF NWYVDGVEVH NAKTKPREEQ YNSTYRVVSV LTVLHQDWLN GKEYKCKVSN KALPAPIEKT ISKAKGQPRE PQVYTLPPSR DELTKNQVSL TCLVKGFYPS DIAVEWESNG QPENNYKTTP PVLDSDGSFF LYSKLTVDKS RWQQGNVFSC SVMHEALHNH YTQKSLSLSP GK (B chain) DKTHTCPPCP APELLGGPSV FLFPPKPKDT LMISRTPEVT CVVVDVSHED PEVKFNWYVD GVEVHNAKTK PREEQYNSTY RVVSVLTVLH QDWLNGKEYK CKVSNKALPA PIEKTISKAK GQPREPQVYT LPPSRDELTK NQVSLTCLVK GFYPSDIAVE WESNGQPENN YKTTPPVLDS DGSFFLYSKL TVDKSRWQQG NVFSCSVMHE ALHNHYTQKS LSLSPGK (Disulfide bridge: A18-23, A51-62, A55-71, A73-82, A88-99, A95-109, A111-124, A132-289, A206-222, A336-350, A361-389, A421-B6, A424-B9, A456-516, B41-101, B147-205)

Efficacy
  Bleeding suppressant, Replenisher (coagulation factor)

Targets
  F9* [HSA_VAR:2158v1]

Pathways of the targets
  Complement and coagulation cascades (hsa04610)

Networks
  Coagulation cascade (nt06514)

Interactions
  Drug interaction

Class
  Blood modifier agent
  DG02016  Hemostatics
  DG02014  Blood coagulation accelerant
  DG02013  Blood coagulation factor

Classification
  Anatomical Therapeutic Chemical (ATC) classification > B BLOOD AND BLOOD FORMING ORGANS > B02 ANTIHEMORRHAGICS > B02B VITAMIN K AND OTHER HEMOSTATICS > B02BD Blood coagulation factors > B02BD04 Coagulation factor IX
  Therapeutic category of drugs in Japan > 6  Agents against pathologic organisms and parasites > 63  Biological preparations > 634  Human blood preparations > 6349  Others
  Drug groups > Blood modifier agent > DG02016  Hemostatics > DG02014  Blood coagulation accelerant > DG02013  Blood coagulation factor
  Target-based classification of drugs > Peptidases and inhibitors > Serine peptidases > Chymotrypsin family > F9* [HSA_VAR:2158v1]
  New drug approvals in Europe [br08329.html] > European public assessment reports (EPAR) authorised medicine
  New drug approvals in Japan [br08318.html] > Drugs with new active ingredients

Comment
  Therapeutic category: 6349
  ATC code: B02BD04
  Product: D10522<JP>

Cross-references
  CAS: 1270012-74-2
  PubChem: 254741484
  » Japanese version   » Back
